Pathway figure: Summary of the pathogenesis of inflammation and scarring in ocular MMP
Paper: The 2016 Bowman Lecture Conjunctival curses: scarring conjunctivitis 30 years on. J K Dart. Eye (Lond). 2017 Feb;31(2):301-332. PMC5306467, F10

Caption: Summary of the pathogenesis of inflammation and scarring in ocular MMP. This illustrates the description in this section in the text, for which the evidence is summarised in . In brief a loss of tolerance to mucosal epithelial basement membrane proteins results in the development of pathogenic autoreactive T cells (aT) which help autoreactive B cells (aB) to proliferate in the regional lymph nodes, and differentiate into plasma cells. The latter produce circulating IgG and IgA autoantibodies to the mucosal basement membrane, which are detectable in the serum of some patients by indirect immunofluorescence (and other antibody specific assays). Plasma cells are also found in the conjunctival mucosal substantia propria where they may produce local antibody. In the mucosal epithelium direct immunofluorescence tests may show the presence of IgG and/or IgA fixed to the basement membrane where C3 (complement 3) is also identified in some patients. Activation of C3 at the basement membrane precipitates the complement cascade and acute inflammation at the basement membrane. This is the injury and inflammation phase of the disease causing an accumulation of inflammatory effector cells (neutrophils, dendritic cells, mast cells, eosinophils, macrophages and T cells) and the associated cytokines interleukin (IL) IL-2, IL-5, IL-13 and growth factors: IFNγ (interferon gamma, TNFα (tumour necrosis factor alpha), resulting in, often severe, inflammation and expansion of both T helper subset 1 and 2 cells into a chronic inflammatory response. An alternative effector pathway may be more important, in the absence of autoantibody, in some subsets of patients whereby autoreactive T cells to basement membrane components home in on the mucosa. Here they can create an inflammatory response, in the absence of antibody, through their cytokines and growth factors including IFNγ, TNFα, IL-4, IL-5 and IL-13. This inflammatory response results in fibrosis through the effects of profibrotic mediators released by macrophages, T cells, mast cells and eosinophils on fibroblasts, including PDGF (platelet derived growth factor), IL-13, TGFβ (transforming growth factor beta) and HSP47 (heat shock protein). Fibrosis also results from ALDH/RA (aldehyde dehydrogenase/retinoic acid) mediated paracrine effects of dendritic cells that activate a profibrotic phenotype in fibroblasts. During both active inflammation, and once inflammation has resolved, the activated MMP fibroblasts continue to scar as these remain profibrotic because of an ALDH/RA mediated autocrine effect. The latter probably results in RA dependent TGFβ activation and or induction, further driving fibrosis.
